Candidate Homo sapiens genes, from OCR of the figure and alias matching: CD46, EGFR, SDC2, DSG1

Caption: CRAd replication cycle resulting in target cell oncolysis. A schematics illustrating the basic mechanism of CRAd-mediated cell killing starting with binding of a CRAd particle to a tumor-specific cell surface receptor(s). This is followed by viral internalization via the endosome pathway and subsequent capsid disintegration and trafficking of the released genomic DNA (still complexed with core proteins) to the nucleus, where the recombinant genomic DNA is transcribed to produce mRNAs coding for viral proteins. Following mRNA transport into the cytoplasm and its translation into virus-specific proteins, adenoviral progeny particles are assembled from capsomers in the nucleus, following nuclear import of the Ad structural proteins. Ad progeny is then released form the infected cells via a replication-dependent (onco)lytic mechanism.
Paper: Oncolytic adenoviruses: A thorny path to glioma cure. I.V. Ulasov, et al. Genes Dis. 2014 Dec;1(2):214-226. PMC4326062, F1
Pathway figure: CRAd replication cycle resulting in target cell oncolysis
